Organism: Homo sapiens
Source: CORUM
Cell line: in vitro
Purification: two hybrid; luminiscence technology
Reference: PMID 14978255

Subunits (2):
- CASP8AP2 (caspase 8 associated protein 2): CASP8-associated protein 2
- NR3C1 (nuclear receptor subfamily 3 group C member 1): Glucocorticoid receptor

Complex: CASP8AP2-NR3C1 complex
CASP8AP2 (FLASH) dose-dependently activates glucocorticoid receptor (NR3C1; GR)-mediated transcription from the MMTV-Luc reporter in hippocampal HN9.10 cells. On the other hand, CASP8AP2 was seen not to have any significant effect on GR in neuroblastoma SHY-5Y cells. In another work, CASP8AP2 was shown to have an inhibitory effect on GR-mediated transactivation in human colon carcinoma-derived cells (PMID: 12477726), suggesting a cell-specific action of CASP8AP2 on GR-mediated transcription activation. For mammalian two hybrid approaches only residues 1 to 450 from GR were used. However, transcription activity experiments were conducted with complete proteins.
Synonyms: FLASH-GR complex
Functions: nucleus; positive regulation of DNA-templated transcription; cellular response to glucocorticoid stimulus
Drugs: Using luciferase reporter gene experiments in HN9.10 cells, it was shown that dexamethasone activates the activity of the CASP8AP2-NR3C1 complex (PMID: 14978255).
